MNXR200416: reaction in the MetaNetX namespace

Reaction: an L-seryl-[tRNAThr] + H2O = L-serine + a tRNAThr
Not balanced or not checked.
Compounds:
- an L-seryl-[tRNAThr] (MNXM1563107; metacycM:Seryl-tRNAThr), C31H40N12O23P3*, charge -2, SMILES [*]OP(=O)([O-])OC[C@H]1O[C@@H](N2C=CC(N)=NC2=O)[C@H](O)[C@@H]1OP(=O)([O-])OC[C@H]1O[C@@H](N2C=CC(N)=NC2=O)[C@H](O)[C@@H]1OP(=O)([O-])OC[C@H]1O[C@@H](N2C=NC3=C(N)N=CN=C32)[C@H](OC(=O)[C@@H]([NH3+])CO)[C@@H]1O
- H2O (WATER; mnx:WATER), H2O, charge 0, SMILES [H]O[H]
- L-serine (MNXM737787; chebi:33384), C3H7NO3, charge 0, SMILES [NH3+][C@@H](CO)C(=O)[O-]
- a tRNAThr (MNXM90883; metacycM:THR-tRNAs), C28H34N11O21P3*, charge -3, SMILES [*]OP(=O)([O-])OC[C@H]1O[C@@H](N2C=CC(N)=NC2=O)[C@H](O)[C@@H]1OP(=O)([O-])OC[C@H]1O[C@@H](N2C=CC(N)=NC2=O)[C@H](O)[C@@H]1OP(=O)([O-])OC[C@H]1O[C@@H](N2C=NC3=C(N)N=CN=C32)[C@H](O)[C@@H]1O
EC numbers: 3.1.1

The same reaction in each source database:
- MetaCyc RXN-23948: an L-seryl-[tRNAThr] + H2O => a tRNAThr + L-serine + H+
